salvianolic acid A
Rattus norvegicus, Comparative Toxicogenomics Database, MeSH C066201

Interactions in context:
- salvianolic acid A inhibits the reaction [PDGFB protein results in increased expression of ACTA2 protein] (PMID 19822164)
- salvianolic acid A inhibits the reaction [Thioacetamide results in increased expression of ACTA2 protein] (PMID 19822164)
- salvianolic acid A inhibits the reaction [Arsenic Trioxide results in increased expression of BAD protein] (PMID 28391263)
- salvianolic acid A inhibits the reaction [Arsenic Trioxide results in increased expression of BAX protein] (PMID 28391263)
- salvianolic acid A inhibits the reaction [Arsenic Trioxide results in decreased expression of BCL2 protein] (PMID 28391263)
- salvianolic acid A inhibits the reaction [Arsenic Trioxide results in decreased expression of BCL2L1 protein] (PMID 28391263)
- salvianolic acid A inhibits the reaction [Arsenic Trioxide results in increased expression of CASP3 protein] (PMID 28391263)
- salvianolic acid A inhibits the reaction [Carbon Tetrachloride results in increased activity of CASP3 protein] (PMID 17244260)
- salvianolic acid A inhibits the reaction [Arsenic Trioxide results in decreased activity of CAT protein] (PMID 28391263)
- salvianolic acid A inhibits the reaction [Thioacetamide results in increased expression of CYBB protein] (PMID 19822164)
- salvianolic acid A inhibits the reaction [Arsenic Trioxide affects the localization of CYCS protein] (PMID 28391263)
- salvianolic acid A inhibits the reaction [Arsenic Trioxide results in decreased expression of DNM1L protein] (PMID 29867492)
- salvianolic acid A inhibits the reaction [Thioacetamide results in increased expression of IL1B protein] (PMID 19822164)
- salvianolic acid A inhibits the reaction [Thioacetamide results in increased expression of IL6 protein] (PMID 19822164)
- salvianolic acid A inhibits the reaction [Arsenic Trioxide results in increased expression of MFN1 protein] (PMID 29867492)
- salvianolic acid A inhibits the reaction [Arsenic Trioxide results in increased expression of MFN2 protein] (PMID 29867492)
- salvianolic acid A inhibits the reaction [Thioacetamide results in increased expression of NOS2 protein] (PMID 19822164)
- salvianolic acid A inhibits the reaction [Arsenic Trioxide results in increased expression of OPA1 protein] (PMID 29867492)
- salvianolic acid A inhibits the reaction [Arsenic Trioxide results in increased expression of PARP1 protein] (PMID 28391263)
- salvianolic acid A inhibits the reaction [PDGFB protein results in increased abundance of Hydrogen Peroxide] (PMID 19822164)
- salvianolic acid A inhibits the reaction [Arsenic Trioxide results in decreased expression of PPARGC1A protein] (PMID 29867492)
- salvianolic acid A inhibits the reaction [Carbon Tetrachloride results in increased expression of TNF protein] (PMID 17244260)
- salvianolic acid A inhibits the reaction [Thioacetamide results in increased expression of TNF protein] (PMID 19822164)

Effects on cell and tissue processes:
- salvianolic acid A inhibits the reaction [Arsenic Trioxide results in decreased ATP biosynthetic process], in Heart Ventricles, Myocytes, Cardiac, Cell Line, Mitochondria (PMID 29867492)
- salvianolic acid A inhibits the reaction [Arsenic Trioxide results in increased positive regulation of apoptotic process], in Heart Ventricles, Myocytes, Cardiac, Cell Line (PMID 28391263)
- salvianolic acid A inhibits the reaction [[Arsenic Trioxide results in increased positive regulation of apoptotic process] which affects the localization of CYCS protein], in Heart Ventricles, Myocytes, Cardiac, Cell Line (PMID 28391263)
- salvianolic acid A inhibits the reaction [Arsenic Trioxide results in increased positive regulation of ERK1 and ERK2 cascade], in Heart Ventricles, Myocytes, Cardiac, Cell Line (PMID 28391263)
- salvianolic acid A inhibits the reaction [Arsenic Trioxide results in decreased positive regulation of glutathione peroxidase activity], in Heart Ventricles, Myocytes, Cardiac, Cell Line (PMID 28391263)
- salvianolic acid A inhibits the reaction [Arsenic Trioxide results in increased positive regulation of JNK cascade], in Heart Ventricles, Myocytes, Cardiac, Cell Line (PMID 28391263)
- salvianolic acid A inhibits the reaction [Arsenic Trioxide results in decreased positive regulation of mitochondrial membrane potential], in Heart Ventricles, Myocytes, Cardiac, Cell Line (PMID 28391263)
- salvianolic acid A inhibits the reaction [Arsenic Trioxide results in increased positive regulation of p38MAPK cascade], in Heart Ventricles, Myocytes, Cardiac, Cell Line (PMID 28391263)
- salvianolic acid A inhibits the reaction [Arsenic Trioxide results in increased positive regulation of reactive oxygen species biosynthetic process], in Heart Ventricles, Myocytes, Cardiac, Cell Line (PMID 28391263)
- salvianolic acid A inhibits the reaction [Arsenic Trioxide results in decreased positive regulation of superoxide dismutase activity], in Heart Ventricles, Myocytes, Cardiac, Cell Line (PMID 28391263)
- salvianolic acid A inhibits the reaction [Arsenic Trioxide results in increased reactive oxygen species biosynthetic process], in Heart Ventricles, Myocytes, Cardiac, Cell Line, Mitochondria (PMID 29867492)
- salvianolic acid A inhibits the reaction [Arsenic Trioxide affects regulation of mitochondrial membrane potential], in Heart Ventricles, Myocytes, Cardiac, Cell Line (PMID 29867492)
